Iron
organism not stated, Comparative Toxicogenomics Database, MeSH D007501

Iron binds to protein:
- APP (PMID 11182300)
- ZFP36 (PMID 17087518)

Iron affects the expression of protein:
- APP (PMID 15681799)

Iron deficiency results in increased stability of protein:
- IREB2 (PMID 12972033)

Iron results in increased degradation of protein:
- IREB2 (PMID 12972033)

Iron results in increased ubiquitination of protein:
- IREB2 (PMID 12972033)

Iron results in increased expression of:
- SOD2 (PMID 16120311)

Interactions in context:
- [Aluminum affects the abundance of Iron] which results in increased expression of APP (PMID 19818510)
- [ATP7A protein mutant form results in decreased abundance of Iron] which results in decreased expression of APP mRNA (PMID 15681799)
- [Curcumin analog binds to Iron] inhibits the reaction [APP protein modified form binds to APP protein modified form] (PMID 21840724)
- Iron inhibits the reaction [Clioquinol results in decreased expression of APP protein] (PMID 17680773)
- ATP7A protein mutant form results in decreased abundance of Iron (PMID 15681799)
- FXN protein affects the reaction [Iron results in increased expression of SOD2] (PMID 16120311)
- GSK3B protein mutant form results in decreased susceptibility to [Arachidonic Acid co-treated with Iron] (PMID 19620254)
- Iron affects the reaction [HIF1A protein affects the susceptibility to Oxygen] (PMID 16899821)
- HMOX1 protein results in increased abundance of Iron (PMID 22492492)
- HMOX1 protein results in increased chemical synthesis of Iron (PMID 12783778)
- [HMOX1 protein results in increased metabolism of Heme] which results in increased abundance of Iron (PMID 15803024)
- [HMOX1 results in increased degradation of Heme] which results in increased chemical synthesis of Iron (PMID 14504288)
- IREB2 protein binds to Iron (PMID 12972033)
- Iron results in increased oxidation of and results in increased cleavage of IREB2 protein (PMID 12972033)
- [succinylacetone results in decreased chemical synthesis of Heme] inhibits the reaction [Iron results in increased degradation of IREB2 protein] (PMID 12972033)
- LCN2 protein binds to and affects the transport of Iron (PMID 17350462)
- LCN2 protein binds to Iron (PMID 17114340)
- alpha-cyano-(3,4-dihydroxy)-N-benzylcinnamide inhibits the reaction [LEP protein results in decreased susceptibility to Iron] (PMID 17993459)
- LEP protein inhibits the reaction [Iron results in increased abundance of Reactive Oxygen Species] (PMID 17993459)
- LEP protein results in decreased susceptibility to Iron (PMID 17993459)
- LTF binds to Iron (PMID 24587916)
- [LTF protein binds to Iron] promotes the reaction [LTF protein binds to Superoxides] (PMID 17919719)
- Iron binds to and affects the activity of RPE65 protein (PMID 16968212)
- SLC11A2 affects the transport of Iron (PMID 11439223)
- SLC11A2 protein results in increased import of Iron (PMID 20105537)
- SLC11A2 protein results in increased transport of Iron (PMID 11933051)
- SLC11A2 protein results in increased uptake of Iron (PMID 16039939)
- SLC40A1 protein results in increased export of Iron (PMID 20164366)
- Iron promotes the reaction [SNCA protein binds to SNCA protein] (PMID 18823621)
- [manganese chloride co-treated with Iron] affects the expression of SOD3 mRNA (PMID 12387356)
- Aluminum Chloride results in increased uptake of [TF protein binds to Iron] (PMID 17376497)
- TF protein binds to and results in increased transport of Iron (PMID 23146871)
- TF protein binds to Iron (PMID 17376497)
- [[TF protein binds to Iron] which binds to TFRC protein] which results in increased uptake of Iron (PMID 19859668)

Effects on cell and tissue processes:
- Apomorphine inhibits the reaction [Iron results in increased membrane lipid catabolic process], in Microsomes (PMID 8397141)
- Carvedilol inhibits the reaction [Iron results in increased membrane lipid catabolic process], in Brain (PMID 8047557)
- CP protein inhibits the reaction [[Doxorubicin co-treated with Iron] results in increased membrane lipid catabolic process] (PMID 8401398)
- Deferoxamine inhibits the reaction [[Doxorubicin co-treated with Iron] results in increased membrane lipid catabolic process] (PMID 8401398)
- [Doxorubicin co-treated with Iron] results in increased membrane lipid catabolic process (PMID 8401398)
- Iron results in increased membrane lipid catabolic process, in Brain (PMID 8047557)
- Iron results in increased membrane lipid catabolic process, in Microsomes (PMID 8397141)
- laudanosoline promotes the reaction [Iron results in increased membrane lipid catabolic process], in Microsomes (PMID 8397141)
- SB 209995 inhibits the reaction [Iron results in increased membrane lipid catabolic process], in Brain (PMID 8047557)
- Iron results in increased Mo-molybdopterin cofactor biosynthetic process (PMID 23595682)
- [Aclarubicin binds to Iron] which results in increased positive regulation of reactive oxygen species biosynthetic process (PMID 25920575)
- [[Aclarubicin binds to Iron] which results in increased positive regulation of reactive oxygen species biosynthetic process] which results in increased abundance of Hydroxyl Radical (PMID 25920575)
- [Epirubicin binds to Iron] which results in increased positive regulation of reactive oxygen species biosynthetic process (PMID 25920575)
- [[Epirubicin binds to Iron] which results in increased positive regulation of reactive oxygen species biosynthetic process] which results in increased abundance of Hydroxyl Radical (PMID 25920575)
- [Idarubicin binds to Iron] which results in increased positive regulation of reactive oxygen species biosynthetic process (PMID 25920575)
- [[Idarubicin binds to Iron] which results in increased positive regulation of reactive oxygen species biosynthetic process] which results in increased abundance of Hydroxyl Radical (PMID 25920575)
- [pirarubicin binds to Iron] which results in increased positive regulation of reactive oxygen species biosynthetic process (PMID 25920575)
- [[pirarubicin binds to Iron] which results in increased positive regulation of reactive oxygen species biosynthetic process] which results in increased abundance of Hydroxyl Radical (PMID 25920575)
- [[Plant Extracts binds to Free Radicals] which results in increased sequestering of iron ion] results in decreased abundance of [Iron binds to Ferrozine] (PMID 26785345)
